ADRA2A (Homo sapiens): relations recorded in Comparative Toxicogenomics Database
Gene-to-gene relations here were derived automatically, often by joining two papers through a shared chemical. They need not mean that one gene acts on the other.

ADRA2A changes the state of ALG2 [PMID 18997320, 20030735]; ALOX5 [PMID 7577949, 20030735]; ALPP [PMID 16815919, 20030735]; ANXA5 [PMID 11578147, 16076491, 20030735]; AOC1 [PMID 12072962, 20030735]; BID [PMID 19284563, 20030735]; CACNA1C [PMID 17680988]; CALM1 [PMID 15381065, 15628869, 20030735]; CAPN1 [PMID 20030735, 31398423]; CASR [PMID 20030735]; CDK5R1 [PMID 18242949, 20030735]; CP [PMID 17242517, 20030735]; CREB1 [PMID 17680988]; F8 [PMID 11513607, 20030735]; GABBR1 [PMID 15627515, 20030735]; GABBR2 [PMID 15627515, 20030735]; GAST [PMID 9277405, 20030735]; IL1B [PMID 20030735, 21320518]; IL2 [PMID 20030735, 21320518]; ITGB1BP2 [PMID 20030735, 23184943]; ITIH1 [PMID 16768462, 20030735]; ITIH2 [PMID 16768462, 20030735]; MAPK1 [PMID 17680988]; MAPK3 [PMID 17680988]; MARCO [PMID 18836211, 20030735].
ADRA2A changes the state of MGP [PMID 18369157, 20030735]; MMP2 [PMID 20030735, 22314268]; MMP9 [PMID 20030735, 22314268]; OCLN [PMID 11054866, 20030735]; PCDH19 [PMID 18469813, 20030735]; PRL [PMID 6197504, 20030735]; PRLR [PMID 6197504, 20030735]; PTK2 [PMID 10640419, 11054866, 20030735, 29803841]; RYR1 [PMID 15381065, 15628869, 20030735]; S100A13 [PMID 16766622, 20030735]; S100A2 [PMID 17239974, 20030735]; S100A8 [PMID 17050004, 20030735]; S100A9 [PMID 17050004, 20030735]; SOD1 [PMID 20030735]; SUGT1 [PMID 20030735, 23184943]; TJP1 [PMID 11054866, 20030735]; TNFAIP6 [PMID 16768462, 20030735]; TNNC1 [PMID 18212018, 20030735]; UMOD [PMID 20030735, 35263610]; WNT5A [PMID 20030735, 24658506].
ADRA2A controls expression of CCND1 [PMID 17680988].
ADRA2A controls production of Ca ++ [PMID 20030735].
ADRA2A has its expression controlled by ESR1 [PMID 18310284]; ESR2 [PMID 18310284]; INS [PMID 28628672]; NOG [PMID 27188386].
ADRA2A has its state changed by CALY [PMID 20030735, 30753204]; CHRNA7 [PMID 17498763, 20030735]; NPPB [PMID 10742289, 16333235, 20030735, 20339970]; SLC22A3 [PMID 20030735, 20858707]; SLC29A4 [PMID 20030735, 20858707]; VDR [PMID 10742289, 20030735, 27450565].
ADRA2A is affected by (R)-adrenaline [PMID 20030735]; (R)-noradrenaline [PMID 20030735]; 2,2',4,4'-Tetrabromodiphenyl ether [PMID 19095052]; 2-methoxyidazoxan; 2-phenylethylamine; 3-isobutyl-1-methyl-7H-xanthine [PMID 28628672]; 3-methylcholanthrene [PMID 20348232]; 5-aza-2'-deoxycytidine [PMID 17145863, 19194470]; 8-Br-cAMP [PMID 22079614]; Arsenic Trioxide [PMID 26705709]; CGP 52608 [PMID 28238834]; Clonidine; Moxonidine; N(alpha)-methyl-L-tryptophan [PMID 31054353]; Rilmenidine; Talipexole dihydrochloride [PMID 10742289]; U-73122 [PMID 10742289]; Xylometazoline [PMID 20030735]; acrylamide [PMID 28959563, 32763439]; all-trans-retinoic acid [PMID 21934132]; amiodarone [PMID 19774075]; amitraz [PMID 21251949]; amphotericin B [PMID 28534445]; aristolochic acid A [PMID 33212167]; atrazine [PMID 22378314, 31315571].
ADRA2A is affected by benzo[a]pyrene [PMID 27901495]; bisphenol A [PMID 25181051, 33476716]; bisphenol F [PMID 28628672]; brimonidine tartrate [PMID 10742289]; carbamazepine [PMID 25979313]; coumestrol [PMID 18310284]; crocidolite asbestos [PMID 17331233]; cyclosporin A [PMID 27989131]; dexamethasone [PMID 28628672]; dexmedetomidine [PMID 10742289]; dobutamine; dorsomorphin [PMID 27188386]; doxazosin [PMID 10694191, 10742289]; entinostat [PMID 26272509, 27188386]; indapamide [PMID 2829625]; indometacin [PMID 28628672]; isotretinoin [PMID 20436886]; lead(0) [PMID 28903495]; malathion [PMID 37047231]; methylisothiazolinone [PMID 31629900]; niclosamide [PMID 36318118]; oxymetazoline [PMID 20030735]; panobinostat [PMID 27188386]; paracetamol [PMID 22230336]; phenylephrine [PMID 10742289].
ADRA2A is affected by phenylmercury acetate [PMID 27188386]; phenylpropanolamine; prazosin [PMID 10742289]; silicon dioxide [PMID 25895662]; synephrine; thapsigargin [PMID 10742289]; trichostatin A [PMID 24935251]; triclosan [PMID 30510588]; valproic acid [PMID 24383497, 24935251, 25979313, 29154799]; yohimbine [PMID 10742289].
ADRA2A is in a complex with AHR; RORA.